Target: SPAG17
Organism: Homo sapiens
Identifier: Q6Q759
Protein name: Sperm-associated antigen 17

Regulation collected from pathway and interaction resources:
AR (Androgen receptor) regulates transcription of SPAG17 [HTRIdb; PMID 20610535]

Intercellular roles and location: ecm, intracellular